Bcl9l (MGI:MGI:1933114)
Organism: Mus musculus
Type: Gene Ontology causal activity model

Annotated activities:
- Bcl9l has beta-catenin binding [GO_REF:0000008]
- Bcl9l has beta-catenin binding; input Ctnnb1 [PMID 15574752]
- Bcl9l acts causally upstream of or within canonical Wnt signaling pathway [PMID 19699733]
- Bcl9l acts causally upstream of or within somatic stem cell population maintenance (occurs in intestine epithelium; acts on population of somatic stem cell) [PMID 20682801]
- Bcl9l acts causally upstream of or within positive regulation of transcription by RNA polymerase II (input Axin2) [PMID 19699733]
- Bcl9l acts causally upstream of or within skeletal muscle cell differentiation (results in acquisition of features of skeletal muscle myoblast) [PMID 19699733]
Other statements:
- Bcl9l (located in nucleus) [PMID 15574752]